HACD2 (protein tyrosine phosphatase-like (proline instead of catalytic arginine), member b)
Signalling relations curated in SPIKE. Organism: Homo sapiens.

Interacts with: BCAP31 (Y2H) [PMID 17145710]